Reaction: H(+) (MNXM1) [side 1] + ADP (MNXM40333) [side 1] + glucosyl-oleandomycin (MNXM8659) [side 2] + phosphate (MNXM9) [side 1] = ATP (MNXM3) [side 1] + glucosyl-oleandomycin (MNXM8659) [side 1] + H2O (WATER) [side 1]
Mass and charge balanced. Transport between compartments.
Compounds:
- H(+) (MNXM1; mnx:PROTON), H, charge 1, SMILES [H+]
- ADP (MNXM40333; chebi:456216), C10H12N5O10P2, charge -3, SMILES NC1=NC=NC2=C1N=CN2[C@@H]1O[C@H](COP(=O)([O-])OP(=O)([O-])[O-])[C@@H](O)[C@H]1O
- glucosyl-oleandomycin (MNXM8659; metacycM:CPD-13949), C41H72NO17, charge 1, SMILES CO[C@H]1C[C@H](O[C@H]2[C@H](C)[C@@H](O[C@@H]3O[C@H](C)C[C@H]([NH+](C)C)[C@H]3OC3O[C@H](CO)[C@@H](O)[C@H](O)[C@H]3O)[C@@H](C)C[C@@]3(CO3)C(=O)[C@H](C)[C@@H](O)[C@@H](C)[C@@H](C)OC(=O)[C@@H]2C)O[C@@H](C)[C@@H]1O
- phosphate (MNXM9; chebi:43474), HO4P, charge -2, SMILES [H]OP(=O)([O-])[O-]
- ATP (MNXM3; chebi:30616), C10H12N5O13P3, charge -4, SMILES NC1=NC=NC2=C1N=CN2[C@@H]1O[C@H](COP(=O)([O-])OP(=O)([O-])OP(=O)([O-])[O-])[C@@H](O)[C@H]1O
- H2O (WATER; mnx:WATER), H2O, charge 0, SMILES [H]O[H]

The same reaction in each source database:
- MetaCyc: ATP [inside] + glucosyl-oleandomycin [inside] + H2O [inside] => ADP [inside] + glucosyl-oleandomycin [outside] + phosphate [inside] + H+ [inside]
- ModelSEED: H2O [inside] + ATP [inside] + glucosyl-oleandomycin [inside] = ADP [inside] + Phosphate [inside] + H+ [inside] + glucosyl-oleandomycin [outside]

Names: glucosyl-oleandomycin-exporting ATPase; ATP phosphohydrolase (steroid-exporting); ATP phosphohydrolase (xenobiotic-exporting); MDR protein; P-glycoprotein; PDR protein; TRANS-RXN-220.ce; multidrug-resistance protein; pleiotropic-drug-resistance protein; steroid-transporting ATPase; xenobiotic-transporting ATPase; ABC-type xenobiotic transporter
EC numbers: 3.6.3.-; 3.6.3.44 (Transferred entry: 7.6.2.2); 7.6.2.2 (ABC-type xenobiotic transporter)
Source identifiers: MetaCyc TRANS-RXN-220, ModelSEED rxn18782
MetaNetX MNXR123946
